MNXR175652: alkylacylglycerophosphoethanolamine desaturase

Reaction: a reduced two electron carrier + Alkyl-acyl-gly-P-EtOH-amines + O2 = Alkyl-enyl-acyl-gly-P-EtOH-amines + Acceptor + 2 H2O
Not balanced or not checked.
EC numbers: 1.14.99.19 (Transferred entry: 1.14.19.77)

The same reaction in each source database:
- ModelSEED rxn20594 (alkylacylglycerophosphoethanolamine desaturase; 1-O-alkyl 2-acyl-sn-glycero-3-phosphorylethanolamine desaturase; 1-O-alkyl-2-acyl-sn-glycero-3-phosphorylethanolamine desaturase; O-1-alkyl-2-acyl-sn-glycero-3-phosphoethanolamine,hydrogen-donor:oxygen oxidoreductase; PLASMANYLETHANOLAMINE-DESATURASE-RXN.c; alkylacylglycero-phosphorylethanolamine dehydrogenase; dehydrogenase, alkyl-acylglycerophosphorylethanolamine; plasmanylethanolamine desaturase): O2 + Alkyl-acyl-gly-P-EtOH-amines + Donor-H2 = 2 H2O + Acceptor + Alkyl-enyl-acyl-gly-P-EtOH-amines
